# Echs1 (Enoyl-CoA hydratase, mitochondrial, P14604), Rattus norvegicus

Lipid metabolism enzyme curated in SwissLipids (SLP:000001128). Curated reactions: 1.

1. (2E)-butenoyl-CoA + H2O => (3S)-hydroxybutanoyl-CoA (RHEA:26560)